Curated chemical-gene interactions, Comparative Toxicogenomics Database
Organism: Homo sapiens

Interactions in context:
- the compound affects the reaction [Nicotine results in increased expression of BIRC5 protein] (PMID 16601104)
- the compound inhibits the reaction [Nicotine results in decreased expression of CDK4 protein] (PMID 15231866)
- the compound inhibits the reaction [epibatidine binds to [CHRNA4 protein binds to CHRNB2 protein]] (PMID 14645658)
- the compound results in decreased activity of [CHRNA4 protein binds to CHRNB2 protein] (PMID 14645658)
- the compound inhibits the reaction [Nicotine results in decreased phosphorylation of MAPK1 protein] (PMID 20106947)
- the compound inhibits the reaction [Nicotine results in increased phosphorylation of MAPK1 protein] (PMID 18448488)
- the compound inhibits the reaction [Nicotine results in decreased phosphorylation of MAPK3 protein] (PMID 20106947)
- the compound inhibits the reaction [Nicotine results in increased phosphorylation of MAPK3 protein] (PMID 18448488)
- the compound inhibits the reaction [Nicotine results in increased phosphorylation of STAT3 protein] (PMID 18448488, 20106947)
- the compound affects the reaction [Nicotine results in increased expression of XIAP protein] (PMID 16601104)

Effects on cell and tissue processes:
- [the compound co-treated with Methadone] results in increased apoptotic process, in Lung, Tumor Cells, Cultured (PMID 7848904)
- [the compound co-treated with Morphine] results in increased apoptotic process, in Lung, Tumor Cells, Cultured (PMID 7848904)
- [the compound co-treated with Nicotine] results in increased apoptotic process, in Lung, Tumor Cells, Cultured (PMID 7848904)
- the compound inhibits the reaction [Nicotine inhibits the reaction [Cisplatin results in increased apoptotic process]], in Lung, Epithelial Cells, Cell Line, Tumor (PMID 16601104)
- the compound inhibits the reaction [Nicotine inhibits the reaction [Gemcitabine results in increased apoptotic process]], in Lung, Epithelial Cells, Cell Line, Tumor (PMID 16601104)
- the compound inhibits the reaction [Nicotine inhibits the reaction [Methadone results in increased apoptotic process]], in Lung, Tumor Cells, Cultured (PMID 7848904)
- the compound inhibits the reaction [Nicotine inhibits the reaction [Morphine results in increased apoptotic process]], in Lung, Tumor Cells, Cultured (PMID 7848904)
- the compound inhibits the reaction [Nicotine inhibits the reaction [Paclitaxel results in increased apoptotic process]], in Lung, Epithelial Cells, Cell Line, Tumor (PMID 16601104)
- the compound inhibits the reaction [Nicotine results in increased cell population proliferation], in Lung, Cell Line, Tumor (PMID 16862215, 2573356)
- the compound inhibits the reaction [Nicotine results in increased cell population proliferation], in Lung, Microvessels, Endothelial Cells, Cells, Cultured (PMID 16862215)
- the compound inhibits the reaction [Nicotine results in increased cell population proliferation], in Bronchi, Epithelial Cells, Cells, Cultured (PMID 16862215)
- the compound inhibits the reaction [Nicotine results in increased cell population proliferation], in Urinary Bladder, Epithelial Cells, Cell Line, Tumor (PMID 18448488)

Compound: Hexamethonium (MeSH D018738)
